L-tryptophan biosynthesis in Halalkalibacterium halodurans (strain ATCC BAA-125 / DSM 18197 / FERM 7344 / JCM 9153 / C-125) (Bacillus halodurans)

Class: Amino-acid biosynthesis

Sub-pathway: L-tryptophan from chorismate
Step 2 of 5: Anthranilate phosphoribosyltransferase, gene trpD (BH1660), UniProt Q9KCB3, EC 2.4.2.18
  N-(5-phospho-beta-D-ribosyl)anthranilate + diphosphate = 5-phospho-alpha-D-ribose 1-diphosphate + anthranilate [RHEA:11768]
  Cofactors: Mg(2+)
  Evidence for the pathway: by sequence model
Step 3 of 5: N-(5'-phosphoribosyl)anthranilate isomerase, gene trpF (BH1662), UniProt Q9KCB1, EC 5.3.1.24
  N-(5-phospho-beta-D-ribosyl)anthranilate = 1-(2-carboxyphenylamino)-1-deoxy-D-ribulose 5-phosphate [RHEA:21540]
  Evidence for the pathway: by sequence model
Step 4 of 5: Indole-3-glycerol phosphate synthase, gene trpC (BH1661), UniProt Q9KCB2, EC 4.1.1.48
  1-(2-carboxyphenylamino)-1-deoxy-D-ribulose 5-phosphate + H(+) = (1S,2R)-1-C-(indol-3-yl)glycerol 3-phosphate + CO2 + H2O [RHEA:23476]
  Evidence for the pathway: by sequence model
Step 5 of 5: Tryptophan synthase alpha chain, gene trpA (BH1664), UniProt Q9KCA9, EC 4.2.1.20
  (1S,2R)-1-C-(indol-3-yl)glycerol 3-phosphate + L-serine = D-glyceraldehyde 3-phosphate + L-tryptophan + H2O [RHEA:10532]
  Evidence for the pathway: by sequence model
Step 5 of 5: Tryptophan synthase beta chain, gene trpB (BH1663), UniProt Q9KCB0, EC 4.2.1.20
  (1S,2R)-1-C-(indol-3-yl)glycerol 3-phosphate + L-serine = D-glyceraldehyde 3-phosphate + L-tryptophan + H2O [RHEA:10532]
  Cofactors: pyridoxal 5'-phosphate
  Evidence for the pathway: by sequence model
